Biosynthesis of albaflavenone in Streptomyces coelicolor A3(2)

Organism: Streptomyces coelicolor A3(2) (NCBI taxon 100226)
Biosynthetic class: terpene
Locus: AL645882.2, positions 5681016-5683483
Annotation: completeness unknown, quality questionable.

Compounds
- albaflavenone: C15H22O, 218.1671 Da; SMILES C[C@H]1CC(=O)C2=C(C)C(C)(C)[C@H]3CC[C@@]12C3; bioactivity: antibacterial; database ids npatlas:NPA017239, pubchem:25137938

Genes, in cluster order
- SCO5222 (CAB94607.1; 361 aa, + strand): putative lyase. predicted role: biosynthetic; domains Terpene_synth_C
- SCO5223 (CAB94608.1; 461 aa, + strand): putative cytochrome P450. predicted role: biosynthetic, additional; domains p450

References: PMID 18234666